Increased, Retinoic Acid Receptor Activation
Key event 2420, AOP-Wiki

Level of organisation: Tissue
Upstream events: Increased all-trans retinoic acid concentration
Downstream events: Increased premature meiotic initiation in fetal male germ cells

Part of:
- Inhibition of CYP26B1 activity in fetal testis leading to reduced fertility (AOP 400, as key event)

How it works:
This KE refers to increased activation of the retinoic acid receptor (RAR) occurring in complex biological systems in vivo, such as tissues and organs. Thus, increased activation of RAR is here distinguished from direct agonism of the RAR and from increased (or ectopic) availability or synthesis of its endogenous ligand, all‑trans retinoic acid (atRA). Instead, it may occur downstream of these events. This KE occurs in tissues and organs in vivo, and it is not a tissue‑specific event.
RARs are ligand-activated receptors regulated by retinoid ligands, particularly atRA. They mediate several crucial biological processes (e.g., morphogenesis, cell growth regulation, apoptosis, homeostasis etc.). Perturbations of RAR signaling are associated with adverse developmental and physiological outcomes. RARs are members of the nuclear hormone receptor superfamily. There are three major subtypes: RARα, RARβ, and RARγ. RARα may be broadly expressed, while RARβ is related to neurogenesis and development of epithelial tissues, and RARγ in bone and cartilage development. There are different isoforms for each subtypes arising from alternative splicing (RARα1-2, RARβ1–4, and RARγ1-2) (Germain et al, 2006, Petkovich et al, 2022).
The canonical signaling mechanism of RARs involves heterodimerization with retinoid X receptors (RXRs), DNA binding to retinoic acid response elements (RAREs), and ligand‑dependent regulation of transcription. RARs heterodimerize with RXRs, with the RAR-RXR complex binding to RAREs in promoters of their target genes. In the absence of ligand, RAR–RXR complexes are often associated with co‑repressor proteins (e.g., NCoR and SMRT), maintaining transcriptional repression. Upon ligand binding with atRA or other retinoids, the RAR–RXR heterodimers undergo conformational changes that promote dissociation of co‑repressors and recruitment of co‑activator proteins (e.g., SRC1-3), leading to chromatin remodeling and transcriptional activation of several target genes (Germain et al, 2006, Petkovich et al, 2022, Rhinn et al, 2012, Gutierrez et al, 2014).
Increased RAR activation can result from direct agonism of RAR or from increased availability of atRA, its main endogenous ligand; for instance by inhibiting CYP26 enzyme activity required for degradation of atRA (Ross et al, 2013). RAR agonism can arise from several retinoids that possess higher potency compared to the endogenous ligand. Increased RAR activation can also be caused by increased atRA levels (due to increased synthesis, e.g., CYP26B inhibition) that has been associated with homeostasis imbalances. Both mechanisms increase RAR‑dependent gene expression and disrupt the tightly controlled retinoid‑regulated biological processes (Germain et al, 2006, Altucci et al, 2007, Stevison et al, 2017, Kedishvili et al, 2013).
Non‑canonical RAR signaling mechanisms, independent of direct transcriptional regulation, have been described in some experimental systems. However, their conservation and quantitative contribution to adverse outcomes in vivo remain unclear (Al Tanoury et al 2013). Accordingly, this KE addresses decreased RAR activation via the canonical, transcription‑dependent pathway.

How it is measured or detected:
This KE describes increased RAR activation in vivo; however, presently there are no methods available to directly measure this endpoint. Currently, indirect assessment of RAR activation is limited to in vitro RAR and RAR-RXR transactivation assays (OECD Detailed Paper Review on Retinoids, Validation report on a RAR transactivation method). AOP developers are encouraged to add new methods to measure RAR activation levels in vivo whenever they become available.

Taxonomic applicability:
RARs are well-conserved throughout vertebrate evolution, therefore this KE should be considered broadly applicable across vertebrate species. Regarding invertebrates, evidence for the presence of RARs has been reported within chordate phyla, including non-vertebrate chordates. However, multiple invertebrate lineages appear to have lost RAR genes. Although components of RA signaling have been described in some invertebrate species, it remains debated whether they possess a functional RA signaling pathway (Stevison et al, 2017). AOP developers are encouraged to add additional relevant knowledge to expand on the applicability to also include other vertebrates.

References:
Al Tanoury Z, Piskunov A, Rochette-Egly C. Vitamin A and retinoid signaling: genomic and nongenomic effects. J Lipid Res. 2013;54(7):1761-1775. doi:10.1194/jlr.R030833
Altucci L, Leibowitz MD, Ogilvie KM, de Lera AR, Gronemeyer H. RAR and RXR modulation in cancer and metabolic disease. Nat Rev Drug Discov. 2007;6(10):793-810. doi:10.1038/nrd2397
Kedishvili NY. Enzymology of retinoic acid biosynthesis and degradation. J Lipid Res. 2013;54(7):1744-1760. doi:10.1194/jlr.R037028
Germain P, Chambon P, Eichele G, et al. International Union of Pharmacology. LX. Retinoic acid receptors. Pharmacol Rev. 2006;58(4):712-725. doi:10.1124/pr.58.4.4
Gutierrez-Mazariegos J, Schubert M, Laudet V. Evolution of retinoic acid receptors and retinoic acid signaling. Subcell Biochem. 2014;70:55-73. doi:10.1007/978-94-017-9050-5_4
Organisation for Economic Co-operation and Development (OECD). Detailed Review Paper on the Retinoid System. OECD Environment Directorate, Chemicals and Biotechnology Committee; 2021. Accessed April 23, 2026. https://www.oecd.org/en/publications/detailed-review-paper-on-the-retinoid-system_4fbb70a9-en.html
Organisation for Economic Co‑operation and Development (OECD). Peer Review of the Retinoic Acid Receptor Transactivation Method Validation: Validation Report. OECD; 2025. Accessed April 23, 2026. https://www.oecd.org/content/dam/oecd/en/events/2025/09/peer-review-of-the-retinoic-acid-receptor-transactivation-method-validation/validation-report-retinoic-acid-receptor-transactivation-method.pdf
Petkovich M, Chambon P. Retinoic acid receptors at 35 years. J Mol Endocrinol. 2022;69(4):T13-T24. Published 2022 Oct 11. doi:10.1530/JME-22-0097
Rhinn M, Dollé P. Retinoic acid signalling during development. Development. 2012;139(5):843-858. doi:10.1242/dev.065938
Ross AC, Zolfaghari R. Cytochrome P450s in the regulation of cellular retinoic acid metabolism. Annu Rev Nutr. 2011;31:65-87. doi:10.1146/annurev-nutr-072610-145127
Stevison F, Hogarth C, Tripathy S, Kent T, Isoherranen N. Inhibition of the all-trans Retinoic Acid (atRA) Hydroxylases CYP26A1 and CYP26B1 Results in Dynamic, Tissue-Specific Changes in Endogenous atRA Signaling. Drug Metab Dispos. 2017;45(7):846-854. doi:10.1124/dmd.117.075341